Curated chemical-gene interactions, Comparative Toxicogenomics Database
Organism: Rattus norvegicus

The compound results in increased expression of mRNA:
- Bdnf (PMID 16166269)
- Fos (PMID 19463813)
- Npy (PMID 2233698)

The compound results in increased secretion of protein:
- Calca (PMID 17640294)

Interactions in context:
- Tetrodotoxin inhibits the reaction [the compound results in increased expression of BDNF mRNA] (PMID 16166269)
- nociceptin (1-13) amide inhibits the reaction [the compound results in increased secretion of CALCA protein] (PMID 17640294)
- [6-methyl-2-(phenylethynyl)pyridine binds to and results in decreased activity of GRM5 protein] inhibits the reaction [the compound results in increased secretion of Dopamine] (PMID 12907309)
- Tetrodotoxin inhibits the reaction [the compound results in increased expression of NPY mRNA] (PMID 2233698)

Effects on cell and tissue processes:
- sabeluzole inhibits the reaction [the compound results in increased cell death], in Embryo, Mammalian, Hippocampus, Neurons, Cells, Cultured (PMID 1361247)
- the compound results in increased cell death, in Embryo, Mammalian, Hippocampus, Neurons, Cells, Cultured (PMID 1361247)
- the compound results in increased cell death, in Cerebellum, Neurons, Cells, Cultured (PMID 27318804)

Compound: Veratridine (MeSH D014701)
